Enzyme: polyneuridine-aldehyde esterase
EC 3.1.1.78
Class: Hydrolases > Acting on ester bonds > Carboxylic-ester hydrolases
Systematic name: polyneuridine aldehyde hydrolase (decarboxylating)
Also called: polyneuridine aldehyde esterase; PNAE

## Reaction
* polyneuridine aldehyde + H2O = 16-epivellosimine + CO2 + methanol

## Reactions in KEGG
* Polyneuridine aldehyde + H2O <=> 16-Epivellosimine + CO2 + Methanol (R05825)

## Substrates
* polyneuridine aldehyde; H2O

## Products
* 16-epivellosimine; CO2; methanol

## Pathways
* Indole alkaloid biosynthesis (map00901)
* Metabolic pathways (map01100)
* Biosynthesis of secondary metabolites (map01110)

## Comment
* Following hydrolysis of this indole alkaloid ester the carboxylic acid decarboxylates spontaneously giving the sarpagan skeleton. The enzyme also acts on akuammidine aldehyde (the 16-epimer of polyneuridine aldehyde).

## Orthologs
* polyneuridine-aldehyde esterase (PNAE, K08233)

## History
* EC 3.1.1.78 created 2002

## References
* Pfitzner A and Stockigt J. Characterization of polyneuridine aldehyde esterase, a key enzyme in the biosynthesis of sarpagine/ajmaline type alkaloids. Planta Med 48:221-7 (1983) PMID:17404987
* Pfitzner A and Stockigt J. Polyneuridine aldehyde esterase: an unusual specific enzyme involved in the biosynthesis of sarpagine type alkaloids. J Chem Soc Chem Commun 459-460 (1983)
* Dogru E et al. The gene encoding polyneuridine aldehyde esterase of monoterpenoid indole alkaloid biosynthesis in plants is an ortholog of the alpha/betahydrolase super family. Eur J Biochem 267:1397-406 (2000) PMID:10691977
* Mattern-Dogru E et al. Potential active-site residues in polyneuridine aldehyde esterase, a central enzyme of indole alkaloid biosynthesis, by modelling and site-directed mutagenesis. Eur J Biochem 269:2889-96 (2002) PMID:12071952
